2-(4-Hydroxybenzyl)isoindole-1,3-dione
KEGG compound C14264

[Properties]
- Formula: C15H11NO3
- Exact mass: 253.0739
- Mol weight: 253.25

[Cross-references]
- CAS: 24124-24-1
- PubChem: 17395264
- ChEBI: 34252
- NIKKAJI: J2.788.241B
